# Csk (c-src tyrosine kinase)

Organism: Mus musculus
Source: PhosphoSitePlus kinase-substrate dataset
Notation: residue and position, then seven residues on each side, with modifiable residues in lower case

Substrates (4):
- Pecam1 (platelet/endothelial cell adhesion molecule 1): Y702 TRATETVysEIRKVD (in vivo); Y679 PQNMDVEyTEVEVSS (in vivo)
- Lyn (Lyn proto-oncogene, Src family tyrosine kinase): Y508 YtATEGQyQQQP___ (in vitro)
- Lck (lck proto-oncogene, Src family tyrosine kinase): Y505 FTATEGQyQPQP___ (in vivo and in vitro)
- Src (src proto-oncogene, non-receptor tyrosine kinase): Y535 FTSTEPQyQPGENL_ (in vivo, human kinase)
